EC 2.7.7.67: CDP-2,3-bis-(O-geranylgeranyl)-sn-glycerol synthase (BRENDA)
BRENDA pathways: lipid metabolism
KEGG pathways: Biosynthesis of secondary metabolites; Glycerophospholipid metabolism
MetaCyc pathways: C20,20 CDP-archaeol biosynthesis; C25,25 CDP-archaeol biosynthesis

Morii, H.; Nishihara, M.; Koga, Y. CTP:2,3-di-O-geranylgeranyl-sn-glycero-1-phosphate cytidyltransferase in the methanogenic archaeon Methanothermobacter thermoautotrophicus (2000), J. Biol. Chem., 275, 36568-36574.
Organisms: Methanothermobacter thermautotrophicus, Methanothermobacter thermautotrophicus DSM 1053
Natural substrates and products: CTP + 2,3-bis-(O-geranylgeranyl)-sn-glycerol 1-phosphate -> diphosphate + CDP-2,3-bis-(O-geranylgeranyl)-sn-glycerol (the enzyme catalyses one of the steps in the biosynthesis of polar lipids in archaea, which are characterized by having an sn-glycerol 1-phosphate backbone rather than an sn-glycerol 3-phosphate backbone as is found in bacteria and eukaryotes) [Methanothermobacter thermautotrophicus, Methanothermobacter thermautotrophicus DSM 1053]
Substrates and products: CTP + 1,2-bis-(O-geranylgeranyl)-sn-glycerol 3-phosphate -> diphosphate + CDP-1,2-bis-(O-geranylgeranyl)-sn-glycerol (94% of the activity with 2,3-bis-(O-geranylgeranyl)-sn-glycerol 1-phosphate) [Methanothermobacter thermautotrophicus, Methanothermobacter thermautotrophicus DSM 1053]; CTP + 2,3-bis-(O-geranylgeranyl)-sn-glycerol 1-phosphate -> diphosphate + CDP-2,3-bis-(O-geranylgeranyl)-sn-glycerol (unsaturation of the hydrocarbon chains of the substrate is critical. Archaetidic acid with saturated (2,3-phytanyl-glycerophosphate ether) or monounsaturated (2,3-phytyl-glycerophosphate ether) isoprenoid chains of the same carbon number are poor substrates as are analogs with monounsaturated straight chains (2,3-oleyl-glycerophosphate ether), even though they had the same stereostructure as the fully active natural substrate. As to the ester analogs of the substrate, the glycerophosphate esters with geranylgeranioyl chains show high activities. In this case, the 1,2-geranylgeranyl analog shows a half-maximal activity. The activities to the ester analogs of the substrate with oleoyl chains are also in low levels. The results suggest that the enzyme does not recognize ether or ester bonds between glycerophosphate and hydrocarbon chains nor the stereostructure of the glycerophosphate backbone but mainly targets substrates with geranylgeranyl chains) [Methanothermobacter thermautotrophicus, Methanothermobacter thermautotrophicus DSM 1053]
Metals and ions: K+ (the enzyme requires Mg2+ (1-2 mM) and K+ (0.5 mM) for maximal activity) [Methanothermobacter thermautotrophicus]; Mg2+ (the enzyme requires Mg2+ (1-2 mM) and K+ (0.5 mM) for maximal activity) [Methanothermobacter thermautotrophicus]
Inhibitors (-): dithiothreitol shows no effect on the activity [Methanothermobacter thermautotrophicus]; Triton X-100 (0.1%, 96% inhibition) [Methanothermobacter thermautotrophicus]
Function: metabolism (the enzyme catalyses one of the steps in the biosynthesis of polar lipids in archaea, which are characterized by having an sn-glycerol 1-phosphate backbone rather than an sn-glycerol 3-phosphate backbone as is found in bacteria and eukaryotes) [Methanothermobacter thermautotrophicus]
pH optimum: 8.5 [Methanothermobacter thermautotrophicus]
pH range: 8-9 (pH 8.0: about 60% of maximal activity, pH 9.0: about 55% of maximal activity) [Methanothermobacter thermautotrophicus]
Temperature optimum: 55 °C [Methanothermobacter thermautotrophicus]
Temperature range: 45-65 °C (45°C: about 30% of maximal activity, 65°C: about 55% of maximal activity) [Methanothermobacter thermautotrophicus]
Stability: freezing and thawing causes a small loss (510%) of activity [Methanothermobacter thermautotrophicus]
Storage: -20°C, activity in membrane fraction is stable for several months [Methanothermobacter thermautotrophicus]

Morii, H.; Koga, Y. CDP-2,3-di-O-geranylgeranyl-sn-glycerol:L-serine O-archaetidyltransferase (archaetidylserine synthase) in the methanogenic archaeon Methanothermobacter thermautotrophicus (2003), J. Bacteriol., 185, 1181-1189.
Organisms: Methanothermobacter thermautotrophicus, Methanothermobacter thermautotrophicus DSM 1053
Natural substrates and products: CTP + 2,3-bis-(O-geranylgeranyl)-sn-glycerol 1-phosphate -> diphosphate + CDP-2,3-bis-(O-geranylgeranyl)-sn-glycerol (the enzyme is involved in the biosynthesis of polar lipids in archaea) [Methanothermobacter thermautotrophicus, Methanothermobacter thermautotrophicus DSM 1053]
Substrates and products: CTP + 2,3-bis-(O-geranylgeranyl)-sn-glycerol 1-phosphate -> diphosphate + CDP-2,3-bis-(O-geranylgeranyl)-sn-glycerol [Methanothermobacter thermautotrophicus, Methanothermobacter thermautotrophicus DSM 1053]
Function: metabolism (the enzyme is involved in the biosynthesis of polar lipids in archaea) [Methanothermobacter thermautotrophicus]

Jain, S.; Caforio, A.; Fodran, P.; Lolkema, J.S.; Minnaard, A.J.; Driessen, A.J. Identification of CDP-archaeol synthase, a missing link of ether lipid biosynthesis in Archaea (2014), Chem. Biol., 21, 1392-1401.
Organisms: Archaeoglobus fulgidus
Protein: carS (O28534)
Substrates and products: CTP + 2,3-bis-(O-geranylgeranyl)-sn-glycerol 1-phosphate -> diphosphate + CDP-2,3-bis-(O-geranylgeranyl)-sn-glycerol; dCTP + 2,3-bis-(O-geranylgeranyl)-sn-glycerol 1-phosphate -> diphosphate + dCDP-2,3-bis-(O-geranylgeranyl)-sn-glycerol; no substrates: ATP, GTP, TTP
Metals and ions: Mg2+ (required)
KM: 0.12 mM for 2,3-bis-(O-geranylgeranyl)-sn-glycerol 1-phosphate (pH 7.5, 65°C)
kcat: 0.55 s-1 for 2,3-bis-(O-geranylgeranyl)-sn-glycerol 1-phosphate (pH 7.5, 65°C)
Localisation: membrane
Cloning: expression in Escherichia coli
Names used: AF_1740; CarS; CDP-archaeol synthase

Ren, S.; Caforio, A.; Yang, Q.; Sun, B.; Yu, F.; Zhu, X.; Wang, J.; Dou, C.; Fu, Q.; Huang, N.; Sun, Q.; Nie, C.; Qi, S.; Gong, X.; He, J.; Wei, Y.; Driessen, A.J.; Cheng, W. Structural and mechanistic insights into the biosynthesis of CDP-archaeol in membranes (2017), Cell Res., 27, 1378-1391 .
Organisms: Aeropyrum pernix, Aeropyrum pernix ATCC 700893, Aeropyrum pernix DSM 11879, Aeropyrum pernix JCM 9820, Aeropyrum pernix NBRC 100138
Protein: carS (Q9YF05) [Aeropyrum pernix, Aeropyrum pernix ATCC 700893, Aeropyrum pernix DSM 11879, Aeropyrum pernix JCM 9820, Aeropyrum pernix NBRC 100138]
Natural substrates and products: CTP + 2,3-bis-(O-geranylgeranyl)-sn-glycerol 1-phosphate -> diphosphate + CDP-2,3-bis-(O-geranylgeranyl)-sn-glycerol [Aeropyrum pernix, Aeropyrum pernix ATCC 700893, Aeropyrum pernix DSM 11879, Aeropyrum pernix JCM 9820, Aeropyrum pernix NBRC 100138]
Substrates and products: CTP + 2,3-bis-(O-geranylgeranyl)-sn-glycerol 1-phosphate -> diphosphate + CDP-2,3-bis-(O-geranylgeranyl)-sn-glycerol (ApCarS is a CTP transferase) [Aeropyrum pernix, Aeropyrum pernix ATCC 700893, Aeropyrum pernix DSM 11879, Aeropyrum pernix JCM 9820, Aeropyrum pernix NBRC 100138]; purified ApCarS exhibits strong CTP-binding activity, binding site structure, overview [Aeropyrum pernix, Aeropyrum pernix ATCC 700893, Aeropyrum pernix DSM 11879, Aeropyrum pernix JCM 9820, Aeropyrum pernix NBRC 100138]
Metals and ions: K+ (activates) [Aeropyrum pernix]; Li+ (activates) [Aeropyrum pernix]; Mg2+ (required, activates) [Aeropyrum pernix]; Mn2+ (activates) [Aeropyrum pernix]; the Mg2+-dependent activity of ApCarS is enhanced by the addition of K+ or Li+ but not Na+ [Aeropyrum pernix]
Inhibitors (-): EDTA (the inhibition is rescued by addition of of Mg2+ or Mn2+ but not Ca2+ or Zn2+) [Aeropyrum pernix]
KM: 0.0002 mM for CTP (in presence of Mg2+, pH 7.5, 37°C) [Aeropyrum pernix]; 0.00167 mM for CTP (in absence of Mg2+, pH 7.5, 37°C) [Aeropyrum pernix]
Function: evolution (structural comparisons and analyses, combined with functional studies, not only elucidated the mechanism governing the biosynthesis of phospholipids with ether-bonded isoprenoid chains by CTP transferase, but also provided insights into the evolution of this enzyme superfamily from archaea to bacteria and eukaryotes) [Aeropyrum pernix]; the enzyme comprises a transmembrane domain with five helices and cytoplasmic loops that together form a large charged cavity providing a binding site for CTP, modeling of the specific lipophilic substrate-binding site. Archaeol binds within two hydrophobic membrane-embedded grooves formed by the flexible transmembrane helix 5 (TM5), together with TM1 and TM4. CTP binds to one side of the central cavity of ApCarS and stabilizes the CPD through tight contacts. Recognition of CTP by ApCarS occurs through a combination of extensive polar and hydrophobic interactions, detailed overview [Aeropyrum pernix]; physiological function (ApCarS is a CTP transferase) [Aeropyrum pernix]
Localisation: membrane (the enzyme comprises a transmembrane (TM) domain with five helices and cytoplasmic loops that together form a large charged cavity. The cytoplasmic cavity primarily comprises TM1, TM2, TM3 and TM4, and is loosely occluded by TM5. The remaining portion of the cavity is formed by two cytoplasmic loops (CLs): CL1 (between TM1 and TM2) and CL2 (between TM3 and TM4). CL1 and CL2 form the cytoplasmic domain (CPD), which caps the transmembrance domain (TMD). CL1, which is longer than CL2, is stabilized by packing against one side of TM3) [Aeropyrum pernix]
Variants: A29W (site-directed mutagenesis, the mutant shows no 2,3-bis-(O-geranylgeranyl)-sn-glycerol 1-phosphate (DGGGP) substrate binding activity) [Aeropyrum pernix]; D100A (site-directed mutagenesis, the mutant shows weak 2,3-bis-(O-geranylgeranyl)-sn-glycerol 1-phosphate (DGGGP) substrate binding activity compared to wild-type) [Aeropyrum pernix]; D122A (site-directed mutagenesis, the mutant shows no 2,3-bis-(O-geranylgeranyl)-sn-glycerol 1-phosphate (DGGGP) substrate binding activity) [Aeropyrum pernix]; D125A (site-directed mutagenesis, the mutant shows no 2,3-bis-(O-geranylgeranyl)-sn-glycerol 1-phosphate (DGGGP) substrate binding activity) [Aeropyrum pernix]; F126A (site-directed mutagenesis, the mutant shows no 2,3-bis-(O-geranylgeranyl)-sn-glycerol 1-phosphate (DGGGP) substrate binding activity) [Aeropyrum pernix]; H157A (site-directed mutagenesis, the mutant exhibits enhanced DGGGP-binding activity compared to wild-type) [Aeropyrum pernix]; K57A (site-directed mutagenesis, the mutant shows weak 2,3-bis-(O-geranylgeranyl)-sn-glycerol 1-phosphate (DGGGP) substrate binding activity compared to wild-type) [Aeropyrum pernix]; L124W (site-directed mutagenesis, the mutant shows no 2,3-bis-(O-geranylgeranyl)-sn-glycerol 1-phosphate (DGGGP) substrate binding activity) [Aeropyrum pernix]; L156W (site-directed mutagenesis, the mutant shows no 2,3-bis-(O-geranylgeranyl)-sn-glycerol 1-phosphate (DGGGP) substrate binding activity) [Aeropyrum pernix]; N28A (site-directed mutagenesis, the mutant shows weak 2,3-bis-(O-geranylgeranyl)-sn-glycerol 1-phosphate (DGGGP) substrate binding activity compared to wild-type) [Aeropyrum pernix]; Q123A (site-directed mutagenesis, the mutant exhibits enhanced DGGGP-binding activity compared to wild-type) [Aeropyrum pernix]
pH optimum: 7.5 (assay at) [Aeropyrum pernix]
Temperature optimum: 90 °C [Aeropyrum pernix]
Temperature range: 25-90 °C (assays at) [Aeropyrum pernix]
Crystal structure: purified recombinant enzyme in the CTP- and Mg2+-bound state, mixing of 25 mg/ml protein in 10 mM Tris-HCl, pH 8.0, containing 100 mM NaCl, 0.02% dodecyl-beta-D-maltopyranoside, and 10% glycerol with 200 mM NaCl, 20% w/v PEG 400, and 100 mM Tris-HCl, pH 8.0, at 20°C, 3 weeks, X-ray diffraction structure determination and analysis at 2.4 A resolution, structure modeling [Aeropyrum pernix]
Cloning: gene carS, recombinant expression of His6-tagged enzyme in Escherichia coli strain BL21(DE3) [Aeropyrum pernix]
Purification: recombinant His6-tagged enzyme from Escherichia coli strain BL21(DE3) by nickel affinity chromatography and gel filtration [Aeropyrum pernix]
Names used: ApCarS [Aeropyrum pernix]; CarS [Aeropyrum pernix]; CDP-archaeol synthase [Aeropyrum pernix]